Reaction: S-adenosyl-L-methionine:xanthosine N7-methyltransferase
KEGG reaction R07917

[Equation]
S-Adenosyl-L-methionine + Xanthosine <=> S-Adenosyl-L-homocysteine + 7-Methylxanthosine

[Compounds]
S-Adenosyl-L-methionine (C00019, C15H22N6O5S)
S-Adenosyl-L-homocysteine (C00021, C14H20N6O5S)
Xanthosine (C01762, C10H12N4O6)
7-Methylxanthosine (C16352, C11H15N4O6)

[Substrate-product pairs]
S-Adenosyl-L-methionine / S-Adenosyl-L-homocysteine (RC00003)
Xanthosine / 7-Methylxanthosine (RC00336)

[Pathways]
Caffeine metabolism (map00232)
Metabolic pathways (map01100)
Biosynthesis of secondary metabolites (map01110)

[Enzymes]
7-methylxanthosine synthase (EC 2.1.1.158)

[Orthologs]
7-methylxanthosine synthase (XMT, K12729)

[Cross-references]
RHEA: 15028
